Pathway: 1,6-anhydro-N-acetylmuramate degradation
Organism: Rhodospirillum rubrum (strain ATCC 11170 / ATH 1.1.1 / DSM 467 / LMG 4362 / NCIMB 8255 / S1)

Class: Amino-sugar metabolism

Member: Anhydro-N-acetylmuramic acid kinase, gene anmK (Rru_A2031), UniProt Q2RSR4, EC 2.7.1.170
  1,6-anhydro-N-acetyl-beta-muramate + ATP + H2O = N-acetyl-D-muramate 6-phosphate + ADP + H(+) [RHEA:24952]
  Evidence for the pathway: by sequence model
